Category: Mucopolysaccharidosis
Organism: Homo sapiens
Source: UniProt keyword, keyword

Members (14):
ARSB, ARSK, GALNS, GLB1, GNS, GUSB, HGSNAT, HYAL1, IDS, IDUA, NAGLU, SGSH, SUMF1, VPS33A